SO1758 regulon
Shewanella baltica OS155, RegPrecise 3

Regulator family: [Other]
Regulator locus tag: Sbal_1564
Regulog: SO1758 - Shewanellaceae
Regulator type: Transcription factor
Regulation mode: repressor
Size: 1 genes in 1 operons
Method: comparative genomics reconstruction; positions are relative to the first gene's start codon

Regulated operons:
- SO1756. Site: ACTGACATCATGCTGTCAGT at -121 (score 7). Genes: SO1756 (Sbal_1562): Glyoxalase family protein.
